AMHR2
Organism: Homo sapiens
Protein name: Anti-Muellerian hormone type-2 receptor

Ligands in cell-cell communication lists:
- AMH (Anti-Muellerian hormone): listed by Baccin 2019 (via LIANA), CellTalkDB, ConnectomeDB2025, EMBRACE (via LIANA), Guide to Pharmacology (via LIANA), HPMR (via LIANA), LRdb, NicheNet v1, NicheNet v2, OmniPath ligrecextra, Pavlicev 2017, Qiao 2014, Ramilowski 2015, connectomeDB2020, iTALK; secreted ligand; literature supported; stimulation; PMID 7997230, 8889695, 34155118, 8119126, 23331499, 16446785, 18988627
- BMP6 (Bone morphogenetic protein 6): listed by LIANA consensus, NicheNet v2
- Adenosine triphosphate: listed by MetaLinksDB; metabolite binding; score 800
- D-Mannose: listed by MetaLinksDB; metabolite binding; score 640
- INHBE (Inhibin beta E chain): listed by Qiao 2014